Oxytocin
Bos taurus, Comparative Toxicogenomics Database, MeSH D010121

Oxytocin results in increased expression of mRNA:
- PTGS2 (PMID 19748597)

Interactions in context:
- Pregnenolone inhibits the reaction [Oxytocin results in increased expression of PTGS2 mRNA] (PMID 19748597)
- Progesterone inhibits the reaction [Oxytocin results in increased expression of PTGS2 mRNA] (PMID 19748597)

Effects on cell and tissue processes:
- Aldrin inhibits the reaction [Oxytocin results in increased prostaglandin secretion], in Granulosa Cells (PMID 25771128)
- Dieldrin inhibits the reaction [Oxytocin results in increased prostaglandin secretion], in Granulosa Cells (PMID 25771128)
- Oxytocin results in increased prostaglandin secretion, in Granulosa Cells (PMID 25771128)
